Reaction: CO2 (MNXM13) + hydroquinone (MNXM376) = CO (MNXM726637) + 1,4-benzoquinone (MNXM740100) + H2O (WATER)
Mass and charge balanced.
Compounds:
- CO2 (MNXM13; chebi:16526), CO2, charge 0, SMILES O=C=O
- hydroquinone (MNXM376; chebi:17594), C6H6O2, charge 0, SMILES OC1=CC=C(O)C=C1
- CO (MNXM726637; chebi:17245), CO, charge 0, SMILES [C-]#[O+]
- 1,4-benzoquinone (MNXM740100; chebi:16509), C6H4O2, charge 0, SMILES O=C1C=CC(=O)C=C1
- H2O (WATER; mnx:WATER), H2O, charge 0, SMILES [H]O[H]

The same reaction in each source database:
- SABIO-RK: H2O + Carbon monoxide + 1,4-Benzoquinone = CO2 + Hydroquinone

Names: aerobic carbon monoxide dehydrogenase
EC numbers: 1.2.5.3 (aerobic carbon monoxide dehydrogenase)
Source identifiers: SABIO-RK 15146
MetaNetX MNXR172919
